Pathway: dimethylallyl diphosphate biosynthesis
Organism: Chlorobaculum tepidum (strain ATCC 49652 / DSM 12025 / NBRC 103806 / TLS) (Chlorobium tepidum)

Class: Isoprenoid biosynthesis

Sub-pathway: dimethylallyl diphosphate from (2E)-4-hydroxy-3-methylbutenyl diphosphate
Step 1 of 1: 4-hydroxy-3-methylbut-2-enyl diphosphate reductase, gene ispH (CT0283), UniProt Q8KFN9, EC 1.17.7.4
  isopentenyl diphosphate + 2 oxidized [2Fe-2S]-[ferredoxin] + H2O = (2E)-4-hydroxy-3-methylbut-2-enyl diphosphate + 2 reduced [2Fe-2S]-[ferredoxin] + 2 H(+) [RHEA:24488]
  dimethylallyl diphosphate + 2 oxidized [2Fe-2S]-[ferredoxin] + H2O = (2E)-4-hydroxy-3-methylbut-2-enyl diphosphate + 2 reduced [2Fe-2S]-[ferredoxin] + 2 H(+) [RHEA:24825]
  Cofactors: [4Fe-4S] cluster
  Evidence for the pathway: by sequence model
